MNXR203606: reaction in the MetaNetX namespace

Reaction: AH2 + 3-hydroxy-4-methoxybenzoate + O2 = 3,4-dihydroxybenzoate + formaldehyde + A + H2O
Not balanced or not checked.
Compounds:
- AH2 (MNXM1105763; chebi:17499), H4*, charge 0, SMILES [H][*]([H])([H])[H]
- 3-hydroxy-4-methoxybenzoate (MNXM6802; chebi:63797), C8H7O4, charge -1, SMILES COC1=CC=C(C(=O)[O-])C=C1O
- O2 (MNXM735438; chebi:15379), O2, charge 0, SMILES O=O
- 3,4-dihydroxybenzoate (MNXM1137687; chebi:36241), C7H5O4, charge -1, SMILES O=C([O-])C1=CC(O)=C(O)C=C1
- formaldehyde (MNXM1364673; chebi:16842), CH2O, charge 0, SMILES [H]C([H])=O
- A (MNXM35; chebi:13193), H4*, charge 0, SMILES [H][*]([H])([H])[H]
- H2O (WATER; mnx:WATER), H2O, charge 0, SMILES [H]O[H]

The same reaction in each source database:
- Rhea 82595: 3-hydroxy-4-methoxybenzoate + AH2 + O2 = 3,4-dihydroxybenzoate + formaldehyde + A + H2O
